Organism: Bos taurus
Source: CORUM 5.0

Subunits:
1. PFKL
2. PFKM
3. PFKP

Complex: PFKL-PFKM-PFKP complex